Pathway figure: Quantitative Profiling of Oxylipin Reveals the Mechanism of Pien-Tze-Huang on Alcoholic Liver Disease
Paper: Quantitative Profiling of Oxylipin Reveals the Mechanism of Pien-Tze-Huang on Alcoholic Liver Disease. Ziye Zhu, et al. Evid Based Complement Alternat Med. 2021;2021:9931542. PMC8187045, F8

Caption: Summary of the study. Traditional Chinese formulae PZH increased the levels of oxylipin metabolites, activated AMPK-ACC-CPT1A pathway, and finally alleviated oxidative stress and hepatic steatosis.
